PRG2
Organism: Homo sapiens

Complexes listed under this subunit:
PRG2 x2 [PDB; PDB:2brs, PDB:1h8u]
PAPP-A-proMBP complex: PRG2, PAPPA x2 [CORUM, PDB; PMID 7539791; PDB:8hgg, PDB:7y5n]